pentalenic acid synthase
KEGG ortholog K17876
Symbol: CYP105D
EC: 1.14.15.11

Reactions catalysed:
* 1-Deoxypentalenate + Reduced ferredoxin + Oxygen <=> Pentalenate + Oxidized ferredoxin + H2O (R10158)

Pathways:
* Biosynthesis of various antibiotics (map00998)
* Biosynthesis of secondary metabolites (map01110)

Functional classification:
* KEGG Orthology (KO) > Brite Hierarchies > Protein families: metabolism > Cytochrome P450
* Enzymes > 1. Oxidoreductases > 1.14  Acting on paired donors, with incorporation or reduction of molecular oxygen > 1.14.15  With reduced iron-sulfur protein as one donor, and incorporation of one atom of oxygen into the other donor > 1.14.15.11  pentalenic acid synthase
* Cytochrome P450 > Cytochrome P450, bacteria type > CYP105 family

Cross-references:
* COG: COG2124

References:
* Takamatsu S et al. Pentalenic acid is a shunt metabolite in the biosynthesis of the pentalenolactone family of metabolites: hydroxylation of 1-deoxypentalenic acid mediated by CYP105D7 (SAV_7469) of Streptomyces avermitilis. J Antibiot (Tokyo) 64:65-71 (2011) PMID:21081950 [CYP105D7]
